Disease: Fibrochondrogenesis
KEGG disease H02080
Category: Congenital malformation

Fibrochondrogenesis is a very rare, neonatally lethal, short-limb skeletal dysplasia. It is an autosomal recessive disorder shown to result from mutations in the COL11A1 type XI collagen gene. Recently, It has been demonstrated that fibrochondrogenesis can result from either recessively or dominantly inherited mutations in COL11A2.

## Genes
- (FBCG1) COL11A1 (collagen type XI alpha 1 chain)
- (FBCG2) COL11A2 (collagen type XI alpha 2 chain)

## Pathways
- Cytoskeleton in muscle cells (hsa04820)

## Networks
- Cytoskeleton in muscle cells (nt06539)

## Classification
- Human diseases in ICD-11 classification > 20 Developmental anomalies > Multiple developmental anomalies or syndromes > LD24  Syndromes with skeletal anomalies as a major feature
- Pathway-based classification of diseases > Cellular process > nt06539  Cytoskeleton in muscle cells

## Cross-references
- ICD-11: LD24.3
- MeSH: C562524
- OMIM: 228520 614524

## References
- Tompson SW et al. Fibrochondrogenesis results from mutations in the COL11A1 type XI collagen gene. Am J Hum Genet 87:708-12 (2010) PMID:21035103 [FBCG1]
- Tompson SW et al. Dominant and recessive forms of fibrochondrogenesis resulting from mutations at a second locus, COL11A2. Am J Med Genet A 158A:309-14 (2012) PMID:22246659 [FBCG2]
- Eteson DJ et al. Fibrochondrogenesis: radiologic and histologic studies. Am J Med Genet 19:277-90 (1984) PMID:6507479
